CcsB, Baeyer-Villiger monooxygenase (MITE MITE0000222; uniprot A0A068JLH3, genpept AIE17460.1)

Cofactors: FAD, NADP
Genpept ID was found via locus tag ACLA_078650.

Reaction 1: monooxygenation, oxidation. Oxidative generation of in-line carbonate functional group
  CC1=C[C@@H]2C=CC[C@H](C)C(=O)[C@@H](C)C=CC(=O)[C@]23C(=O)N[C@@H](Cc2ccccc2)[C@@H]3[C@@H]1C => CC1=C[C@@H]2C=CC[C@H](C)C(=O)[C@@H](C)C=COC(=O)O[C@]23C(=O)N[C@@H](Cc2ccccc2)[C@@H]3[C@@H]1C (Shows the formation of an in-line carbonate in the macrocyclic portion of cytochalasin E) [intermediate]
  reaction SMARTS: [#6:1]\[#6@@:2]1-[#6:28](=[#8:29])-[#6@@:27](/[#6:30])-[#6:26]=[#6:25]-[#6:23](-[#6@@:11]23\[#6:12](-[#7:14]-[#6@@:15](/[#6:16]-[#6:17]4:[#6:22]:[#6:21]:[#6:20]:[#6:19]:[#6:18]:4)-[#6@@:10]-2\[#6@:9](\[#6:31])-[#6:8](-[#6:32])=[#6:7]-[#6@@:6]-3\[#6:5]=[#6:4]-[#6:3]-1)=[#8:13])=[#8:24]>>[#6:1]\[#6@@:2]1-[#6:28](=[#8:29])-[#6@@:27](/[#6:30])-[#6:26]=[#6:25]-[#8]-[#6:23](=[#8:24])-[#8]-[#6@@:11]23\[#6:12](-[#7:14]-[#6@@:15](/[#6:16]-[#6:17]4:[#6:22]:[#6:21]:[#6:20]:[#6:19]:[#6:18]:4)-[#6@@:10]-2\[#6@:9](\[#6:31])-[#6:8](-[#6:32])=[#6:7]-[#6@@:6]-3\[#6:5]=[#6:4]-[#6:3]-1)=[#8:13]
  evidence: Heterologous expression, In vitro assay, Knock-out studies; doi:10.1038/nchembio.1527

References: doi:10.1038/nchembio.1527